Pathway figure: Scientific hypothesis
Paper: The Construction of Bone Metastasis-Specific Prognostic Model and Co-expressed Network of Alternative Splicing in Breast Cancer. Runzhi Huang, et al. Front Cell Dev Biol. 2020;8:790. PMC7477087, F7
Candidate Homo sapiens genes, from OCR of the figure and alias matching: CIRBP, BRCA1, BRCA2, RPL10, FAM110B

Caption: Schematic diagram of the scientific hypothesis. OS-SEs (FAM110B-83922-ES) regulates SF (CIRBP) by the downstream pathway (Fatty acid metabolism pathway).
